Caption: Canonical NRPS and FAA NRPS-like protein pathways.A, a canonical two module NRPS system utilizes a protein with two adenylation (A) domains that activate amino acid substrates, two PCP domains that transport the activated amino acids, a condensation domain that catalyzes peptide bond formation, and a TE domain for product release. Following phosphopantetheinylation of the carrier protein domains by a phosphopantetheinyl transferase, each A domain separately activates its cognate amino acid substrate using ATP and transfers it to the adjacent PCP domain. The PCP-bound amino acids then meet at the C domain for condensation to form a peptide bond. The dipeptide product is subsequently transferred to the catalytic serine or cysteine within the TE domain (1) and then hydrolyzed (2) from the NRPS complex by the TE domain and released. B, the FAA NRPS-like systems employ a simplified architecture with separate C, A, and ACP domains. The A domain activates a fatty acid substrate using one ATP molecule and transfers it to the holo-ACP domain. The acyl-ACP then delivers the fatty acid to the C domain (1). Within the C domain, the fatty acid undergoes condensation with a small molecule amine substrate, resulting in FAA product formation and release (2). ACP, acyl carrier protein; FAA, fatty acid amide; NRPS, nonribosomal peptide synthetase; PCP, peptidyl carrier protein; TE, thioesterase
Paper: Structure of a stand-alone homodimeric nonribosomal peptide synthetase condensation domain reveals occlusion of the canonical carrier-protein interface. Jitendra Singh, et al. J Biol Chem. 2026 Jul;302(7). PMC13310621, F1
Pathway figure: Canonical NRPS and FAA NRPS-like protein pathways
